Pathway: L-histidine biosynthesis
Organism: Laribacter hongkongensis (strain HLHK9)

Class: Amino-acid biosynthesis

Sub-pathway: L-histidine from 5-phospho-alpha-D-ribose 1-diphosphate
Step 1 of 9: ATP phosphoribosyltransferase regulatory subunit, gene hisZ (LHK_00695), UniProt C1DD53
  Location: Cytoplasm
  Function: Required for the first step of histidine biosynthesis. May allow the feedback regulation of ATP phosphoribosyltransferase activity by histidine.
  Evidence for the pathway: by sequence model
Step 5 of 9: Imidazole glycerol phosphate synthase subunit HisF, gene hisF (LHK_00190), UniProt C1DAK5, EC 4.3.2.10
  5-[(5-phospho-1-deoxy-D-ribulos-1-ylimino)methylamino]-1-(5-phospho-beta-D-ribosyl)imidazole-4-carboxamide + L-glutamine = D-erythro-1-(imidazol-4-yl)glycerol 3-phosphate + 5-amino-1-(5-phospho-beta-D-ribosyl)imidazole-4-carboxamide + L-glutamate + H(+) [RHEA:24793]
  Location: Cytoplasm
  Function: IGPS catalyzes the conversion of PRFAR and glutamine to IGP, AICAR and glutamate. The HisF subunit catalyzes the cyclization activity that produces IGP and AICAR from PRFAR using the ammonia provided by the HisH subunit.
  Evidence for the pathway: by sequence model
Step 6 of 9: Imidazoleglycerol-phosphate dehydratase, gene hisB (LHK_00186), UniProt C1DAK1, EC 4.2.1.19
  D-erythro-1-(imidazol-4-yl)glycerol 3-phosphate = 3-(imidazol-4-yl)-2-oxopropyl phosphate + H2O [RHEA:11040]
  Location: Cytoplasm
  Evidence for the pathway: by sequence model
